Amisulpride Predicted Metabolism Pathway (SMP0174696, PW176374)

Organism: Homo sapiens
Category: Metabolite Pathway / Metabolic

Summary
Metabolites of Amisulpride are predicted with biotransformer.

Proteins
Cytochrome P450 3A4 (CYP3A4, P08684)

Compounds and other labels in the diagram
Amisulpride; Liver

References
PMID 35536252, PMID 11181494, PMID 3460094, PMID 3267210